Methylmalonate-semialdehyde dehydrogenase [acylating], mitochondrial (gene ALDH6A1, UniProt Q02252, HMDBP00051, locus 14q24.3); also called Aldehyde dehydrogenase family 6 member A1, MMSDH, Malonate-semialdehyde dehydrogenase [acylating]

Organism: Homo sapiens
EC: 1.2.1.27
Location: Mitochondrion
General function: Involved in oxidoreductase activity
Specific function: Plays a role in valine and pyrimidine metabolism. Binds fatty acyl-CoA.
Domains: Aldedh (PF00171)

Reactions
reaction R00705 (experimental data)
reaction R00706 (experimental data)
reaction R00740 (experimental data)
reaction R00935 (experimental data)
reaction R03381 (experimental data)

Pathways
2-Methyl-3-Hydroxybutryl CoA Dehydrogenase Deficiency (SMP00137); 3-Hydroxy-3-Methylglutaryl-CoA Lyase Deficiency (SMP00138); 3-hydroxyisobutyric acid dehydrogenase deficiency (SMP00521); 3-hydroxyisobutyric aciduria (SMP00522); 3-Methylcrotonyl Coa Carboxylase Deficiency Type I (SMP00237); 3-Methylglutaconic Aciduria Type I (SMP00139); 3-Methylglutaconic Aciduria Type III (SMP00140); 3-Methylglutaconic Aciduria Type IV (SMP00141); beta-Alanine metabolism (map00410); beta-Alanine metabolism (map00410); Beta-Ketothiolase Deficiency (SMP00173); Carnosinuria, carnosinemia (SMP00493); GABA-Transaminase Deficiency (SMP00351); Inositol phosphate metabolism (map00562); Isobutyryl-coa dehydrogenase deficiency (SMP00523); Isovaleric acidemia (SMP00524); Isovaleric Aciduria (SMP00238); Malonic Aciduria (SMP00198); Malonyl-coa decarboxylase deficiency (SMP00502); Maple Syrup Urine Disease (SMP00199); Methylmalonate Semialdehyde Dehydrogenase Deficiency (SMP00384); Methylmalonic Aciduria (SMP00200); Methylmalonic Aciduria Due to Cobalamin-Related Disorders (SMP00201); Propanoate metabolism (map00640); Propanoate metabolism (map00640); Propionic Acidemia (SMP00236); Ureidopropionase Deficiency (SMP00492); Valine, leucine and isoleucine degradation (map00280); Valine, leucine and isoleucine degradation (map00280)

Associated metabolites
Malonic semialdehyde; Acetyl-CoA; Propionyl-CoA; (S)-Methylmalonic acid semialdehyde; NAD; NADH; Palmityl-CoA; Heptadecanoyl CoA; Stearoyl-CoA; Eicosanoyl-CoA; Butyryl-CoA; Pentanoyl-CoA; Heptanoyl-CoA; Octanoyl-CoA; Nonanoyl-CoA; Decanoyl-CoA (n-C10:0CoA); Undecanoyl-CoA; Lauroyl-CoA; Tetracosanoyl-CoA; Crotonoyl-CoA; Glutaconyl-CoA; trans-2-Hexenoyl-CoA; (2E)-Octenoyl-CoA; (2E)-Decenoyl-CoA; (2E)-Tetradecenoyl-CoA; 3Z-dodecenoyl-CoA; (2E)-Dodecenoyl-CoA; Isobutyryl-CoA; 2-Methylhexanoyl-CoA; Isovaleryl-CoA; Pristanoyl-CoA; 2-Methylbutyryl-CoA; Acrylyl-CoA; (2E)-Hexadecenoyl-CoA; trans-Octadec-2-enoyl-CoA; Hexanoyl-CoA; 2-Methyl-3-oxopropanoic acid; Coenzyme A; Carbon dioxide; Water; Hydrogen carbonate; Hydrogen Ion; NADP; NADPH; Malonyl-CoA; Methylmalonyl-CoA

Gene Ontology
Biological process: thymine metabolic process; branched-chain amino acid catabolic process; valine metabolic process; valine catabolic process; beta-alanine catabolic process; brown fat cell differentiation; thymine catabolic process
Cellular component: mitochondrial matrix; nucleus
Function: catalytic activity; oxidoreductase activity; oxidoreductase activity, acting on the aldehyde or oxo group of donors; oxidoreductase activity, acting on the aldehyde or oxo group of donors, nad or nadp as acceptor; methylmalonate-semialdehyde dehydrogenase (acylating) activity
Molecular function: malonate-semialdehyde dehydrogenase (acetylating) activity; fatty-acyl-CoA binding; methylmalonate-semialdehyde dehydrogenase (acylating) activity; thiolester hydrolase activity
Process: metabolic process; cellular metabolic process; valine metabolic process; oxidation reduction; cellular amino acid and derivative metabolic process; cellular amino acid metabolic process; branched chain family amino acid metabolic process

References
PMID 14702039, PMID 15489334, PMID 10947204, PMID 1527093